OptFlux repository model iAbaylyiV4: nicotine biosynthesis
Organism: Acinetobacter baylyi ADP1
2 reactions and 2 genes.
The model file names no subsystems; reactions are grouped by the subsystem or pathway that their identifiers have in BiGG, VMH, KEGG or MetaCyc, so a group may be only a fragment of its pathway.

1. l-aspartate oxidase (producing iminoaspartate)
   o2 + l-aspartate → iminoaspartate + h2o2  (cytosol)
   Genes: nadB [ACIAD2587]

2. quinolinate synthetase a
   iminoaspartate + dihydroxy-acetone-phosphate → phosphate + quinolinate + 2 h2o  (cytosol)
   Genes: nadA [ACIAD0651]

Genes: nadB, nadA